Organism: Zymomonas mobilis subsp. mobilis (strain ATCC 31821 / ZM4 / CP4)

Sub-pathway: isopentenyl diphosphate from 1-deoxy-D-xylulose 5-phosphate
Step 1 of 6: 1-deoxy-D-xylulose 5-phosphate reductoisomerase, gene dxr (ZMO1150), UniProt Q9X5F2, EC 1.1.1.267
  1-deoxy-D-xylulose 5-phosphate + NADPH + H(+) => 2-C-methyl-D-erythritol 4-phosphate + NADP(+) [RHEA:13717] PMID:11004410
  Cofactors: Mg(2+), Mn(2+), Co(2+)
  Regulation: Competitively inhibited by the antibiotic fosmidomycin.
  Function: Catalyzes the NADPH-dependent rearrangement and reduction of 1-deoxy-D-xylulose-5-phosphate (DXP) to 2-C-methyl-D-erythritol 4-phosphate (MEP). Cannot use NADH instead of NADPH as the reducing agent.
  Evidence for the pathway: curator inference (PMID:11004410)
Step 2 of 6: Bifunctional enzyme IspD/IspF, gene ispDF (ZMO1128), UniProt Q9RNZ1, EC 2.7.7.60, 4.6.1.12
  2-C-methyl-D-erythritol 4-phosphate + CTP + H(+) = 4-CDP-2-C-methyl-D-erythritol + diphosphate [RHEA:13429]
  4-CDP-2-C-methyl-D-erythritol 2-phosphate = 2-C-methyl-D-erythritol 2,4-cyclic diphosphate + CMP [RHEA:23864]
  Cofactors: a divalent metal cation
  Function: Bifunctional enzyme that catalyzes the formation of 4-diphosphocytidyl-2-C-methyl-D-erythritol from CTP and 2-C-methyl-D-erythritol 4-phosphate (MEP) (IspD), and catalyzes the conversion of 4-diphosphocytidyl-2-C-methyl-D-erythritol 2-phosphate (CDP-ME2P) to 2-C-methyl-D-erythritol 2,4-cyclodiphosphate (ME-CPP) with a corresponding release of cytidine 5-monophosphate (CMP) (IspF).
  Evidence for the pathway: by sequence model
Step 3 of 6: 4-diphosphocytidyl-2-C-methyl-D-erythritol kinase, gene ispE (ZMO1182), UniProt Q9X3W5, EC 2.7.1.148
  4-CDP-2-C-methyl-D-erythritol + ATP = 4-CDP-2-C-methyl-D-erythritol 2-phosphate + ADP + H(+) [RHEA:18437]
  Evidence for the pathway: by sequence model
Step 4 of 6: Bifunctional enzyme IspD/IspF, gene ispDF (ZMO1128), UniProt Q9RNZ1, EC 2.7.7.60, 4.6.1.12
  2-C-methyl-D-erythritol 4-phosphate + CTP + H(+) = 4-CDP-2-C-methyl-D-erythritol + diphosphate [RHEA:13429]
  4-CDP-2-C-methyl-D-erythritol 2-phosphate = 2-C-methyl-D-erythritol 2,4-cyclic diphosphate + CMP [RHEA:23864]
  Cofactors: a divalent metal cation
  Evidence for the pathway: by sequence model
Step 5 of 6: 4-hydroxy-3-methylbut-2-en-1-yl diphosphate synthase (flavodoxin), gene ispG (ZMO0180), UniProt Q5NR50, EC 1.17.7.3
  (2E)-4-hydroxy-3-methylbut-2-enyl diphosphate + oxidized [flavodoxin] + H2O + 2 H(+) = 2-C-methyl-D-erythritol 2,4-cyclic diphosphate + reduced [flavodoxin] [RHEA:43604]
  Cofactors: [4Fe-4S] cluster
  Evidence for the pathway: by sequence model
Step 6 of 6: 4-hydroxy-3-methylbut-2-enyl diphosphate reductase, gene ispH (ZMO0875), UniProt Q5NP61, EC 1.17.7.4
  isopentenyl diphosphate + 2 oxidized [2Fe-2S]-[ferredoxin] + H2O = (2E)-4-hydroxy-3-methylbut-2-enyl diphosphate + 2 reduced [2Fe-2S]-[ferredoxin] + 2 H(+) [RHEA:24488]
  dimethylallyl diphosphate + 2 oxidized [2Fe-2S]-[ferredoxin] + H2O = (2E)-4-hydroxy-3-methylbut-2-enyl diphosphate + 2 reduced [2Fe-2S]-[ferredoxin] + 2 H(+) [RHEA:24825]
  Cofactors: [4Fe-4S] cluster
  Evidence for the pathway: by sequence model

Pathway: isopentenyl diphosphate biosynthesis via DXP pathway (isoprenoid biosynthesis) in Zymomonas mobilis subsp. mobilis (strain ATCC 31821 / ZM4 / CP4).
